D-alanine biosynthesis in Pectobacterium carotovorum subsp. carotovorum (strain PC1)

Class: Amino-acid biosynthesis

Sub-pathway: D-alanine from L-alanine
Step 1 of 1: Alanine racemase, gene alr (PC1_3499), UniProt C6DE79, EC 5.1.1.1
  L-alanine = D-alanine [RHEA:20249]
  Cofactors: pyridoxal 5'-phosphate
  Evidence for the pathway: by sequence model
